Type: metabolite

Targets:
1. EP2 receptor [Ptger2] (agonist, full agonist; pKi 7.5; rat; PMID 9537820)
2. EP2 receptor [Ptger2] (agonist, full agonist; pKi 7.3; mouse; PMID 9313928)
3. EP3 receptor [Ptger3] (agonist, full agonist; pKi 8.5; rat; PMID 9537820)
4. EP3 receptor [Ptger3] (agonist, partial agonist; pKi 8.8; mouse; PMID 9313928)
5. EP4 receptor [PTGER4] (agonist; pEC50 9.3; human; PMID 19584306)
6. EP4 receptor [Ptger4] (agonist, full agonist; pKi 7.6; mouse; PMID 9313928)
7. EP4 receptor [PTGER4] (agonist, full agonist; pKi 8.9; human; PMID 10952683)

Ligand: 11-deoxy-PGE1